Reaction catalysed:
- (2R)-O-phospho-3-sulfolactate + H2O = (2R)-3-sulfolactate + phosphate
Rhea reactions: (2R)-O-phospho-3-sulfolactate + H2O = (2R)-3-sulfolactate + phosphate (RHEA:23416)
Cofactors recorded on its proteins: Mg(2+) (60)
Pathways recorded on its proteins:
- Cofactor biosynthesis; coenzyme M biosynthesis; sulfoacetaldehyde from phosphoenolpyruvate and sulfite (2)

Swiss-Prot proteins (60 in 60 organisms):
- Bacillus subtilis (strain 168): comB (O06738)
- Caldanaerobacter subterraneus subsp. tengcongensis (strain DSM 15242 / JCM 11007 / NBRC 100824 / MB4) (Thermoanaerobacter tengcongensis): comB (Q8R8M3)
- Caldicellulosiruptor saccharolyticus (strain ATCC 43494 / DSM 8903 / Tp8T 6331): comB (A4XFZ6)
- Carboxydothermus hydrogenoformans (strain ATCC BAA-161 / DSM 6008 / Z-2901): comB (Q3AD96)
- Clostridium acetobutylicum (strain ATCC 824 / DSM 792 / JCM 1419 / IAM 19013 / LMG 5710 / NBRC 13948 / NRRL B-527 / VKM B-1787 / 2291 / W): comB (Q97E82)
- Clostridium beijerinckii (strain ATCC 51743 / NCIMB 8052) (Clostridium acetobutylicum): comB (A6LPF0)
- Clostridium botulinum (strain 657 / Type Ba4): comB (C3KWA9)
- Clostridium botulinum (strain ATCC 19397 / Type A): comB (A7FPH4)
- Clostridium botulinum (strain Alaska E43 / Type E3): comB (B2UX99)
- Clostridium botulinum (strain Eklund 17B / Type B): comB (B2THU3)
- Clostridium botulinum (strain Kyoto / Type A2): comB (C1FNF9)
- Clostridium botulinum (strain Langeland / NCTC 10281 / Type F): comB (A7GJE7)
- Clostridium botulinum (strain Loch Maree / Type A3): comB (B1KTF5)
- Clostridium botulinum (strain Okra / Type B1): comB (B1IH09)
- Clostridium kluyveri (strain ATCC 8527 / DSM 555 / NBRC 12016 / NCIMB 10680 / K1): comB (A5N4H7)
- Clostridium kluyveri (strain NBRC 12016): comB (B9DY39)
- Clostridium novyi (strain NT): comB (A0Q380)
- Clostridium perfringens (strain 13 / Type A): comB (Q8XHC9)
- Clostridium perfringens (strain ATCC 13124 / DSM 756 / JCM 1290 / NCIMB 6125 / NCTC 8237 / Type A): comB (Q0TM95)
- Clostridium perfringens (strain SM101 / Type A): comB (Q0SPZ8)
- Clostridium tetani (strain Massachusetts / E88): comB (Q899J5)
- Cyanothece sp. (strain PCC 7425 / ATCC 29141): comB (B8HW27)
- Deinococcus deserti (strain DSM 17065 / CIP 109153 / LMG 22923 / VCD115): comB (C1D1F5)
- Deinococcus geothermalis (strain DSM 11300 / CIP 105573 / AG-3a): comB (Q1IYS0)
- Deinococcus radiodurans (strain ATCC 13939 / DSM 20539 / JCM 16871 / CCUG 27074 / LMG 4051 / NBRC 15346 / NCIMB 9279 / VKM B-1422 / R1): comB (Q9RUI6)
- Gloeobacter violaceus (strain ATCC 29082 / PCC 7421): comB (Q7NCK4)
- Gloeothece citriformis (strain PCC 7424) (Cyanothece sp. (strain PCC 7424)): comB (B7K825)
- Methanocaldococcus jannaschii (strain ATCC 43067 / DSM 2661 / JAL-1 / JCM 10045 / NBRC 100440) (Methanococcus jannaschii): comB (Q58540)
- Methanothermobacter thermautotrophicus (strain ATCC 29096 / DSM 1053 / JCM 10044 / NBRC 100330 / Delta H) (Methanobacterium thermoautotrophicum): comB (O27250)
- Microcystis aeruginosa (strain NIES-843 / IAM M-2473): comB (B0JV88)
- Nostoc punctiforme (strain ATCC 29133 / PCC 73102): comB (B2IVU1)
- Nostoc sp. (strain PCC 7120 / SAG 25.82 / UTEX 2576): comB (Q8YTZ5)
- Parasynechococcus marenigrum (strain WH8102): comB (Q7U7H6)
- Picosynechococcus sp. (strain ATCC 27264 / PCC 7002 / PR-6) (Agmenellum quadruplicatum): comB (B1XQ41)
- Prochlorococcus marinus (strain MIT 9303): comB (A2CAX3)
- Prochlorococcus marinus (strain MIT 9313): comB (Q7V8F6)
- Prochlorococcus marinus (strain NATL1A): comB (A2C172)
- Prochlorococcus marinus (strain NATL2A): comB (Q46LT5)
- Prochlorococcus marinus (strain SARG / CCMP1375 / SS120): comB (Q7VBP6)
- Pseudothermotoga lettingae (strain ATCC BAA-301 / DSM 14385 / NBRC 107922 / TMO) (Thermotoga lettingae): comB (A8F5X7)
- Rippkaea orientalis (strain PCC 8801 / RF-1) (Cyanothece sp. (strain PCC 8801)): comB (B7JUJ9)
- Streptomyces coelicolor (strain ATCC BAA-471 / A3(2) / M145): comB (Q9F3E6)
- Symbiobacterium thermophilum (strain DSM 24528 / JCM 14929 / IAM 14863 / T): comB (Q67NP7)
- Synechococcus sp. (strain CC9311): comB (Q0I9X0)
- Synechococcus sp. (strain CC9605): comB (Q3AKJ4)
- Synechococcus sp. (strain CC9902): comB (Q3AXB9)
- Synechococcus sp. (strain JA-2-3B'a(2-13)) (Cyanobacteria bacterium Yellowstone B-Prime): comB (Q2JPJ7)
- Synechococcus sp. (strain JA-3-3Ab) (Cyanobacteria bacterium Yellowstone A-Prime): comB (Q2JWJ9)
- Synechococcus sp. (strain RCC307): comB (A5GT49)
- Synechococcus sp. (strain WH7803): comB (A5GKJ5)
- Synechocystis sp. (strain ATCC 27184 / PCC 6803 / Kazusa): comB (P73849)
- Thermoplasma acidophilum (strain ATCC 25905 / DSM 1728 / JCM 9062 / NBRC 15155 / AMRC-C165): comB (Q9HIA9)
- Thermoplasma volcanium (strain ATCC 51530 / DSM 4299 / JCM 9571 / NBRC 15438 / GSS1): comB (Q97CK6)
- Thermosynechococcus vestitus (strain NIES-2133 / IAM M-273 / BP-1): comB (Q8DLS5)
- Thermotoga maritima (strain ATCC 43589 / DSM 3109 / JCM 10099 / NBRC 100826 / MSB8): comB (Q9WZQ4)
- Thermotoga petrophila (strain ATCC BAA-488 / DSM 13995 / JCM 10881 / RKU-1): comB (A5IIY7)
- Thermus thermophilus (strain ATCC 27634 / DSM 579 / HB8): comB (Q5SID6)
- Thermus thermophilus (strain ATCC BAA-163 / DSM 7039 / HB27): comB (Q72IQ9)
- Trichodesmium erythraeum (strain IMS101): comB (Q116L2)
- Trichormus variabilis (strain ATCC 29413 / PCC 7937) (Anabaena variabilis): comB (Q3MFW5)

This is EC 3.1.3.71, 2-phosphosulfolactate phosphatase.
Other names: (2R)-phosphosulfolactate phosphohydrolase; ComB phosphatase
Class: Hydrolases (EC 3.-.-.-) > Acting on ester bonds (EC 3.1.-.-) > Phosphoric monoester hydrolases (EC 3.1.3.-)
Comments:
- The enzyme from Methanococcus jannaschii acts on both stereoisoimers of the substrate and also hydrolyzes a number of phosphate monoesters of (S)-2-hydroxycarboxylic acids, including 2-phosphomalate, 2-phospholactate and 2-phosphoglycolate.
- This enzyme can also hydrolyze phosphate monoesters of (R)-2-hydroxycarboxylic acids such as (S)-2-phospho-3-sulfolactate and (R)-2-phosphomalate, which, presumably, bind to the enzyme in opposite orientations.
